Organism: Rattus norvegicus
Source: CORUM 5.0

Subunits:
- Grik1
- Grik2

Complex: Grik1-Grik2 complex